Reactions and enzymes of one metabolic pathway
-  (EC 1.1.1); diacetyl reductase [(S)-acetoin forming] (EC 1.1.1.304); (R,R)-butanediol dehydrogenase (EC 1.1.1.4) [Homo sapiens SORD; Saccharomyces cerevisiae S288C BDH1; Bacillus subtilis subsp. subtilis str. 168 bdhA]; glycerol dehydrogenase (EC 1.1.1.6) [Escherichia coli K-12 gldA]; (S,S)-butanediol dehydrogenase (EC 1.1.1.76); meso-2,3-butandiol dehydrogenase (EC 1.1.1.B20): (2S,3S)-butane-2,3-diol + NAD+ = (S)-acetoin + NADH + H+
   note: natural substrates
   ids: KEGG R03707; MetaCyc RXN-11034,SS-BUTANEDIOL-DEHYDROGENASE-RXN; SABIO-RK 15123; BRENDA BR36721,BS403045
Gene names in square brackets are Swiss-Prot proteins with that EC number.

Pathway: (S,S)-butanediol degradation (MetaCyc pathway; reactions matched in BKMS-react)